L-methionine biosynthesis via salvage pathway in Syntrophus aciditrophicus (strain SB)

Class: Amino-acid biosynthesis

Sub-pathway: L-methionine from S-methyl-5-thio-alpha-D-ribose 1-phosphate
Step 1 of 6: Methylthioribose-1-phosphate isomerase, gene mtnA (SYNAS_29620), UniProt Q2LXN1, EC 5.3.1.23
  5-(methylsulfanyl)-alpha-D-ribose 1-phosphate = 5-(methylsulfanyl)-D-ribulose 1-phosphate [RHEA:19989]
  Evidence for the pathway: by sequence model
